Compound: Deacetylcephalosporin C
KEGG compound C03112

Properties:
- Formula: C14H19N3O7S
- Exact mass: 373.0944
- Mol weight: 373.38

Reactions:
- Cephalosporin C + H2O <=> Deacetylcephalosporin C + Acetate (R03062, EC 3.1.1.41)
- Cephalosporin C + CoA <=> Deacetylcephalosporin C + Acetyl-CoA (R03064, EC 2.3.1.175)
- Deacetylcephalosporin C + H2O + 2 Succinate + 2 CO2 <=> Penicillin N + 2 2-Oxoglutarate + 2 Oxygen (R05228)
- Deacetylcephalosporin C + Succinate + CO2 <=> Deacetoxycephalosporin C + 2-Oxoglutarate + Oxygen (R05229, EC 1.14.11.26)
- Deacetylcephalosporin C + Carbamoyl phosphate <=> O-Carbamoyl-deacetylcephalosporin C + Orthophosphate (R05230, EC 2.1.3.7)

Pathways:
- Penicillin and cephalosporin biosynthesis (map00311)
- Metabolic pathways (map01100)
- Biosynthesis of secondary metabolites (map01110)

Modules:
- Cephamycin C biosynthesis, aminoadipate + cycteine + valine => cephamycin C (M00673)

Cross-references:
- CAS: 1476-46-6
- PubChem: 6007
- ChEBI: 18065
- J-GLOBAL: J91.970E
